EC 1.5.99.14: 6-hydroxypseudooxynicotine dehydrogenase

Class: Oxidoreductases (EC 1.-.-.-) > Acting on the CH-NH group of donors (EC 1.5.-.-) > With other acceptors (EC 1.5.99.-)
Reaction catalysed:
- 6-hydroxypseudooxynicotine + A + H2O = 2,6-dihydroxypseudooxynicotine + AH2
Rhea reactions: 6-hydroxypseudooxynicotine + A + H2O = 2,6-dihydroxypseudooxynicotine + AH2 (RHEA:34223)
Comments:
- Contains a cytidylyl molybdenum cofactor.
- The enzyme, which participates in the nicotine degradation pathway, has been characterized from the soil bacterium Arthrobacter nicotinovorans.
Cofactors recorded on its proteins: FAD (1), [2Fe-2S] cluster (1), Mo-molybdopterin cytosine dinucleotide (1)
Pathways recorded on its proteins:
- Alkaloid degradation; nicotine degradation (3)

Swiss-Prot proteins (3 in 1 organisms):
- Paenarthrobacter nicotinovorans (Arthrobacter nicotinovorans): kdhA (O87681), kdhB (O87682), kdhC (Q933N0)
